HES1 (Homo sapiens): relations recorded in Comparative Toxicogenomics Database
This database curates links between chemicals and genes. Its gene-to-gene pairs are inferred by rule, often only because both genes are linked to the same chemical, so the cited papers may not show a direct effect.

HES1 has its expression controlled by ITCH [PMID 35385713]; JAG1 [PMID 18633435, 35385713]; MIR107 [PMID 31778666]; MIR760 [PMID 29968951]; NOG [PMID 27188386]; NOTCH1 [PMID 7566092, 9570950, 9694793, 10205173, 10747963, 10913198 and 13 more]; PDCD10 [PMID 31778666]; PROM1; RGS2 [PMID 34170685]; ZNF671.
HES1 has its state changed by AQP7 [PMID 11972053, 32406909]; AQP9 [PMID 11972053, 19341753, 32406909]; AS3MT [PMID 28537708, 32406909]; CTSL [PMID 23968587, 32406909]; GSTO1 [PMID 16930657, 32406909]; PNP [PMID 12928150, 19248796, 32406909]; SLCO1B1 [PMID 16479312, 32406909].
HES1 is affected by (-)-epigallocatechin 3-gallate [PMID 22079256]; 17beta-estradiol [PMID 19167446, 20660070, 23019147, 25321415]; 17beta-hydroxy-5alpha-androstan-3-one [PMID 29581250]; 2,2',5,5'-tetrachlorobiphenyl [PMID 36804509]; 2,3,7,8-tetrachlorodibenzodioxine [PMID 14722248, 16697128, 19770486, 20106945, 21215274, 21570461 and 8 more]; 4-(N-nitrosomethylamino)-1-(3-pyridyl)butan-1-one [PMID 28321046]; 5-fluorouracil [PMID 19147571]; Arsenic [PMID 28615018]; Arsenic Trioxide [PMID 20458559, 23497375, 23832679, 24685274]; Copper [PMID 24690739]; EUK-134 [PMID 25005833]; Enterolactone [PMID 19167446]; Glyphosate [PMID 31295307, 35485992]; Lactic Acid [PMID 30851411]; N(alpha)-methyl-L-tryptophan [PMID 31054353]; Resveratrol [PMID 17868649, 25061499, 25896424]; Selenium [PMID 19244175]; Triptolide [PMID 30394310]; Vitamin E [PMID 19244175]; acetaldehyde [PMID 23416264]; aconitine [PMID 32234357]; acrylamide [PMID 28959563, 32763439]; aflatoxin B1 [PMID 27153756]; all-trans-retinoic acid [PMID 22906706, 23724009, 28130038, 33167477]; antimycin A [PMID 33512557].
HES1 is affected by arsenite(3-) [PMID 18633435, 32406909]; baicalein [PMID 19160421]; baicalin [PMID 19160421]; benzene-1,2,4-triol [PMID 17572062]; benzo[a]pyrene [PMID 20064835, 20106945, 21871943, 22316170, 26238291, 27901495 and 2 more]; benzo[a]pyrene diol epoxide I [PMID 20382639]; bis(2-ethylhexyl) phthalate [PMID 31163220]; cadmium atom [PMID 36602393]; cadmium dichloride [PMID 25118938]; calcitriol [PMID 21592394]; chloropicrin [PMID 26352163]; cisplatin [PMID 27392435, 33545341]; copper(II) oxide [PMID 22077320]; copper(II) sulfate [PMID 19549813]; coumestrol [PMID 19167446]; cyclosporin A [PMID 25562108, 27989131]; deguelin [PMID 33512557]; dexamethasone [PMID 12782123, 22733784, 27645313, 29222744]; diallyl trisulfide [PMID 23430952, 34995734]; dioxygen [PMID 24223152, 26516004]; disulfiram [PMID 24690739]; dorsomorphin [PMID 27188386]; doxorubicin [PMID 28318631, 29968951]; enzalutamide [PMID 30940724]; ethyl methanesulfonate [PMID 23649840].
HES1 is affected by fenpyroximate [PMID 33512557]; formaldehyde [PMID 17938736, 23649840, 28937961]; genistein [PMID 23019147]; glycyrrhizinic acid [PMID 35844403]; hydrogen peroxide [PMID 20044591, 25005833, 25108166]; indometacin [PMID 31916655]; irinotecan [PMID 19147571]; juglone [PMID 31916655]; lead(0) [PMID 28903495]; leflunomide [PMID 28988120]; lipopolysaccharide [PMID 35385713]; mebendazole [PMID 32277947]; menadione [PMID 20044591, 25005833]; methyl methanesulfonate [PMID 23649840]; methylisothiazolinone [PMID 31629900]; methylmercury chloride [PMID 28001369, 34089799]; naphthoquinone [PMID 23811387]; nickel sulfate [PMID 22714537]; niclosamide [PMID 19160421]; nirogacestat [PMID 30940724]; oxaliplatin [PMID 19147571]; oxidopamine [PMID 31778666]; p-chloromercuribenzoic acid [PMID 26272509, 27188386]; paracetamol [PMID 22230336, 26690555]; perfluorooctane-1-sulfonic acid [PMID 28011154].
HES1 is affected by phenol [PMID 17547211]; phenylmercury acetate [PMID 26272509, 27188386]; potassium chromate [PMID 22079256]; progesterone [PMID 20660070]; pyrimidifen [PMID 33512557]; quercetin [PMID 21632981, 25108166]; silicon dioxide [PMID 25895662]; sirolimus [PMID 20038814]; sodium arsenite [PMID 21457566, 34032870]; tebufenpyrad [PMID 33512557]; temozolomide [PMID 31758290]; tert-butyl hydroperoxide [PMID 15336504]; testosterone [PMID 21592394, 33359661]; thapsigargin [PMID 29453283]; thimerosal [PMID 27188386]; trichostatin A [PMID 24935251]; tyrphostin AG 1478 [PMID 18633435]; valproic acid [PMID 23179753, 26272509, 27188386, 28001369, 29154799, 29968957]; zoledronic acid [PMID 24714768].
HES1 is in a complex with G3BP1; GLI1.